MNXR136647: trehalose-monomycolate-phosphatase

Reaction: M_trehalose_methoxy_mycolate__1_cyclopropanated_ring + phosphate = M_trehalose_methoxy_mycolate_phosphate_1_cyclopropanated_ring
Not balanced or not checked.

The same reaction in each source database:
- ModelSEED rxn11371 (trehalose-monomycolate-phosphatase; TMMP3; trehalose_monomycolate_phosphatase): M_trehalose_methoxy_mycolate_phosphate_1_cyclopropanated_ring = Phosphate + M_trehalose_methoxy_mycolate__1_cyclopropanated_ring
